MNXR116658: RXN-11027.c

Reaction: (2Z,6Z,10Z,14Z,18Z,22Z,26Z,30Z,34E)-decaprenyl diphosphate + H2O = trans,octa-cis-decaprenyl phosphate + H(+) + phosphate
Mass and charge balanced.
Compounds:
- (2Z,6Z,10Z,14Z,18Z,22Z,26Z,30Z,34E)-decaprenyl diphosphate (MNXM1371341; chebi:87356), C50H81O7P2, charge -3, SMILES CC(C)=CCC/C(C)=C/CC/C(C)=C\CC/C(C)=C\CC/C(C)=C\CC/C(C)=C\CC/C(C)=C\CC/C(C)=C\CC/C(C)=C\CC/C(C)=C\COP(=O)([O-])OP(=O)([O-])[O-]
- H2O (WATER; mnx:WATER), H2O, charge 0, SMILES [H]O[H]
- trans,octa-cis-decaprenyl phosphate (MNXM1371455; chebi:65079), C50H81O4P, charge -2, SMILES CC(C)=CCC/C(C)=C/CC/C(C)=C\CC/C(C)=C\CC/C(C)=C\CC/C(C)=C\CC/C(C)=C\CC/C(C)=C\CC/C(C)=C\CC/C(C)=C\COP(=O)([O-])[O-]
- H(+) (MNXM1; mnx:PROTON), H, charge 1, SMILES [H+]
- phosphate (MNXM9; chebi:43474), HO4P, charge -2, SMILES [H]OP(=O)([O-])[O-]
EC numbers: 3.6.1; 3.6.1.-

The same reaction in each source database:
- MetaCyc RXN-11027: mono-trans,octa-cis-decaprenyl diphosphate + H2O => trans,octacis-decaprenyl phosphate + phosphate + H+
- ModelSEED rxn21321 (RXN-11027.c): H2O + (2Z,6Z,10Z,14Z,18Z,22Z,26Z,30Z,34E)-Decaprenyl diphosphate = Phosphate + 2 H+ + Decaprenol phosphate
